Target: 5-ht1e receptor
Class: G protein-coupled receptor
Family: 5-Hydroxytryptamine receptors
Genes: human HTR1E

Ligands:
Endogenous: 5-hydroxytryptamine (agonist, full agonist; pKi 8.0-8.2; human; PMID 1608964, 8380639, 14744596, 15110837)
Endogenous: tryptamine (agonist, full agonist; pKi 5.6-6.5; human; PMID 8380639, 14744596, 15110837)
Approved drug: asenapine (agonist, full agonist; pKi 8.0; human; PMID 8935801)
Approved drug: clozapine (agonist, full agonist; pKi 6.4; human; PMID 8935801)
Approved drug: dihydroergotamine (agonist, full agonist; pKi 5.6; human; PMID 8863519)
Approved drug: eletriptan (agonist, full agonist; pKi 7.2; human; PMID 10193663)
Approved drug: ergometrine (agonist, full agonist; pKi 7.3; human; PMID 14744596)
Approved drug: ergotamine (agonist, full agonist; pKi 6.2-6.3; human; PMID 1608964, 8380639)
Approved drug: naratriptan (agonist, full agonist; pKi 7.7; human; PMID 10193663)
Approved drug: olanzapine (agonist, full agonist; pKi 5.7; human; PMID 8935801)
Approved drug: quetiapine (agonist, full agonist; pKi 5.9; human; PMID 8935801)
Approved drug: rizatriptan (agonist, full agonist; pKi 6.8; human; PMID 10193663)
Approved drug: sumatriptan (agonist, full agonist; pKi 5.6-5.8; human; PMID 10193663, 8863519, 1608964, 8380639, 14744596)
Approved drug: xanomeline (agonist, full agonist; pKi 5.6; human; PMID 9884068)
Approved drug: ziprasidone (agonist, full agonist; pKi 6.4; human; PMID 8935801)
Approved drug: zolmitriptan (agonist, full agonist; pKi 7.7; human; PMID 10193663)
Approved drug: fluspirilene (antagonist; pKi 5.6; human; PMID 8935801)
Approved drug: methylergonovine (antagonist; pKi 7.0-7.2; human; PMID 8380639, 15110837)
Approved drug: methysergide (antagonist; pKi 6.5-6.8; human; PMID 8863519, 1608964, 8380639, 14744596, 15110837)
Approved drug: risperidone (antagonist; pKi 5.9; human; PMID 8935801)
Approved drug: sertindole (antagonist; pKi 6.4; human; PMID 8935801)
Approved drug: yohimbine (antagonist; pKi 5.9; human; PMID 8380639)
Approved drug: zotepine (antagonist; pKi 6.5; human; PMID 8935801)
α-methyl-5-HT (agonist, full agonist; pKi 6.9-7.0; human; PMID 8380639, 14744596)
2-methyl-5-HT (agonist, full agonist; pKi 6.1; human; PMID 8380639)
5-BODMT (agonist; pKi 6.6; human; PMID 21422162)
5-CT (agonist, full agonist; pKi 5.1-5.5; human; PMID 8863519, 1608964, 8380639, 14744596)
5-MeO-DMT (agonist, full agonist; pKi 6.1-6.3; human; PMID 8380639, 15110837)
5-MeOT (agonist, full agonist; pKi 5.5-6.2; human; PMID 8863519, 8380639, 14744596, 15110837)
5-fluorotryptamine (agonist, full agonist; pKi 6.3; human; PMID 14744596)
8-OH-DPAT (agonist, full agonist; pKi 5.5; human; PMID 8380639, 14744596)
m-chlorophenylpiperazine (agonist, partial agonist; pKi 5.4; human; PMID 14744596)
BRL-15572 (agonist, partial agonist; pKi 5.2; human; PMID 9303567)
BRL-54443 (agonist, full agonist; pKi 8.7; human)
DOI (agonist, full agonist; pKi 5.5-5.8; human; PMID 8380639, 14744596)
EMDT (agonist, full agonist; pKi 6.3; human; PMID 10715164)
GR 127935 (agonist, partial agonist; pKi 5.4; human; PMID 9303567)
LY344864 (agonist, full agonist; pKi 5.8; human; PMID 9395253)
TFMPP (agonist, full agonist; pKi 5.2-5.4; human; PMID 8863519, 8380639, 14744596)
[3H]5-HT (agonist, full agonist; pKd 8.1-8.2; human; PMID 8863519, 1608964)
donitriptan (agonist, full agonist; pKi 5.9; human; PMID 10381763)
lysergol (agonist, full agonist; pKi 7.4; human; PMID 8863519)
1-naphthylpiperazine (antagonist; pKi 6.7-7.0; human; PMID 8863519, 8380639, 14744596)
9-OH-risperidone (antagonist; pKi 6.0; human; PMID 8935801)
metergoline (antagonist; pKi 5.6-6.1; human; PMID 8863519, 1608964, 14744596)
methiothepin (antagonist; pKi 6.7-7.0; human; PMID 8863519, 1608964, 8380639, 14744596)
rauwolscine (antagonist; pKi 5.4-5.5; human; PMID 8863519, 14744596)